Pathway figure: Metabolic Reprogramming in Cancer Cells Supporting Enhanced Growth and Proliferation
Paper: Mechanisms of Metabolic Reprogramming in Cancer Cells Supporting Enhanced Growth and Proliferation. Chelsea Schiliro, et al. Cells. 2021 May;10(5):1056. PMC8146072, F10
Automatic matches of the figure's words to Homo sapiens gene names (unchecked): PHGDH, PSPH, SHMT2, SHMT1, MTHFR, GLDC, DHFR, BHMT, MTR, ATF4, HIF1A, KRAS, MTHFD2
Automatic matches of the figure's words to Mus musculus gene names (unchecked): Phgdh, Psph, Shmt2, Shmt1, Mthfr, Gldc, thf, Dhfr, Bhmt, Mtr, Atf4, Hif1a, Kras, Mthfd2

Caption: Regulation of one-carbon (1C) metabolism in cancer. Serine and glycine are transported into the cell or synthesized in the cell and serve as input molecules for 1C metabolism. Serine is synthesized from the glycolytic intermediate, 3-phosphoglycerate, via the de novo serine biosynthetic pathway (SSP) and glycine can be synthesized from serine via serine hydroxymethyltransferase 1 (SHMT1) in the cytoplasm or SHMT2 in the mitochondria. Upregulation of the SSP in cancer occurs via cMyc, Nrf2, and ATF4. Upregulation of the mitochondrial isoform SHMT2 occurs in cancer via hypoxia-inducible factor 1α (HIF-1α) and mutant KRAS-dependent pathways. Serine and glycine can both enter the early part of 1C metabolism, the folate cycle, although cancer cells tend to preferentially utilize serine over glycine. Upon entering the folate cycle, serine and glycine can donate 1C units to tetrahydrofolate (THF) to form 5,10-methylenetetrahydrofolate (me-THF). From there, one of three transformations can occur that lead to thymidylate synthesis, purine synthesis, or methionine synthesis via the coupling of the methionine synthase (MTR) reaction to conversion of homocysteine (hCYS) to form methionine (MET). The latter connects the folate cycle to the methionine cycle. The methionine cycle can be used to generate glutathione, proteins, and S-adenosylmethionine (SAM), all of which are important for cancer cell growth. ATP; adenosine tripihosphate, BHMT; betaine-homocysteine S-methyltransferase, DHFR; dihydrofolate reductase, F-THF; 10-formyltetrahydrofolate, GLDC; glycine dehydrogenase, HMT; histone methyl transferase, MAT; methionine adenosyltransferase, m-THF; 5-methyl-tetrahydrofolate, MTHFD 1/2/2L; methyltetrahydrofolate dehydrogenase 1/2/2L, MTHFR; methylenetetrahydrofolate reductase, NADPH; nicotinamide adenine dinucleotide phosphate, PHGDH; phosphoglycerate dehydrogenase, PSAT; phosphoserine aminotransferase; PSPH; phosphoserine phosphatase, SAH; S-adenosyl homocysteine, SAHH; SAH hydrolase. Figure created with BioRender.com (accessed on 26 March 2021).
